IGLC2 (immunoglobulin lambda constant 2 (Kern-Oz- marker))
Signalling relations curated in SPIKE. Organism: Homo sapiens.

Interacts with: IGHG1 (IP) [PMID 16189514]